Organism: Pseudomonas aeruginosa PAO1
Source: PAMDB

## Proteins
probable asparagine synthetase (PA2084)

## Metabolites
H2O; L-glutamine; L-glutamate; ATP; ammonium; L-aspartate; H+; L-asparagine; diphosphate; AMP

Pathway: asparagine biosynthesis I (ASPARAGINE-BIOSYNTHESIS)